Organism: Shigella sonnei (strain Ss046)

Member: Thymidylate synthase, gene thyA (SSON_2984), UniProt Q3YY33, EC 2.1.1.45
  dUMP + (6R)-5,10-methylene-5,6,7,8-tetrahydrofolate = 7,8-dihydrofolate + dTMP [RHEA:12104]
  Location: Cytoplasm
  Function: Catalyzes the reductive methylation of 2'-deoxyuridine-5'-monophosphate (dUMP) to 2'-deoxythymidine-5'-monophosphate (dTMP) while utilizing 5,10-methylenetetrahydrofolate (mTHF) as the methyl donor and reductant in the reaction, yielding dihydrofolate (DHF) as a by-product. This enzymatic reaction provides an intracellular de novo source of dTMP, an essential precursor for DNA biosynthesis.
  Evidence for the pathway: by sequence model

Pathway: dTTP biosynthesis (pyrimidine metabolism) in Shigella sonnei (strain Ss046).
